rhamnogalacturonan acetylesterase
EC 3.1.1.86
Class: Hydrolases > Acting on ester bonds > Carboxylic-ester hydrolases
Systematic name: rhamnogalacturonan 2/3-O-acetyl-alpha-D-galacturonate O-acetylhydrolase
Also called: RGAE

Reaction:
* Hydrolytic cleavage of 2-O-acetyl- or 3-O-acetyl groups of alpha-D-galacturonic acid in rhamnogalacturonan I.

Comment:
* The degradation of rhamnogalacturonan by rhamnogalacturonases depends on the removal of the acetyl esters from the substrate [1].

Orthologs:
* rhamnogalacturonan acetylesterase (RGAE, K15530)

History:
* EC 3.1.1.86 created 2011

References:
* Kauppinen S et al. Molecular cloning and characterization of a rhamnogalacturonan acetylesterase from Aspergillus aculeatus. Synergism between rhamnogalacturonan degrading enzymes. J Biol Chem 270:27172-8 (1995) PMID:7592973
* Molgaard A et al. Rhamnogalacturonan acetylesterase elucidates the structure and function of a new family of hydrolases. Structure 8:373-83 (2000) PMID:10801485
